Pathway figure: Toxic Effects of Indoxyl Sulfate on Osteoclastogenesis and Osteoblastogenesis
Paper: Toxic Effects of Indoxyl Sulfate on Osteoclastogenesis and Osteoblastogenesis. Jia-Fwu Shyu, et al. Int J Mol Sci. 2021 Oct;22(20):11265. PMC8538618, F1
Possible Homo sapiens genes, matched automatically to the figure's text: TNFRSF11A, MBTPS1, EFNB2, NEUROD1, TUBB4B, TGFB1, TGFB2, TGFB3, IGF1, EPHB4, WNT1, WNT2, WNT2B, WNT3, WNT3A, WNT4, WNT6, WNT7A, WNT7B, WNT8A, WNT8B, WNT9A, WNT9B, WNT10A, WNT10B, WNT11, WNT16, WNT5A, WNT5B, RUNX2, CSF1, TNFSF11, COL6A1, COL6A2, COL6A3, COL6A5, COL6A6, COL7A1, COL8A1, COL8A2, COL9A1, COL9A2, COL9A3, COL10A1, COL11A1, COL11A2, COL12A1, COL13A1, COL14A1, COL15A1, COL16A1, COL17A1, COL18A1, COL19A1, COL20A1, COL21A1, COL22A1, COL23A1, COL24A1, COL25A1, COL26A1, COL27A1, COL28A1, COL1A1, COL1A2, COL4A1, COL4A2, COL4A3, COL4A4, COL4A5, COL4A6, COL5A1, COL5A2, COL5A3

Caption: The bone remodeling cycle. The purpose of constant bone remodeling is to maintain normal bone mass as a dynamic equilibrium between resorption and formation. Mesenchymal progenitors trigger the activation of canonical Wnt/β-catenin signaling to promote the differentiation of osteoblasts. Osteoblasts produce runt-related transcription factor 2 (Runx2) as the earliest marker and various extracellular matrix proteins, such as ALP, type I collagen, osteocalcin, osteopontin, and ostenectin, to accomplish bone formation and mineralization. Mature osteoblasts produce RANKL to achieve osteoclast differentiation. Alternatively, osteoblasts also release OPG to attenuate the osteoclast stimulant pathway. Macrophage colony stimulation factor (M-CSF) is another modulator of osteoclast differentiation produced by osteoblasts. Osteoclasts secrete acid and enzymes to absorb the bone matrix and release transforming growth factor-beta (TGF-β) and insulin-like growth factors (IGFs) to control the activity of osteoblasts. Moreover, osteoclasts express ephrin B2 ligand and sphingosine 1-phosphate (S1P) to bind with the EphB4 receptor on osteoblasts, which can promote osteoblast differentiation and can suppress osteoclast differentiation. Thus, there is a close link between osteoclastic bone resorption and osteoblastic bone formation.
